Harderoheme III
KEGG compound C22173

Properties:
Formula: C35H34FeN4O6
Exact mass: 662.1828
Mol weight: 662.51

Reactions:
Fe-coproporphyrin III + Hydrogen peroxide <=> Harderoheme III + CO2 + 2 H2O (R12454, EC 1.3.98.5)
Harderoheme III + Hydrogen peroxide <=> Heme + CO2 + 2 H2O (R12455, EC 1.3.98.5)

Cross-references:
PubChem: 405226364
PDB-CCD: VOV[PDBj]
